# Methionine-R-sulfoxide reductase B2, mitochondrial (MSRB2, UniProt Q9Y3D2)

Organism: Homo sapiens
Cofactors: Zinc
EC: 1.8.4.-

## Function
Catalyzes the reduction of free and protein-bound methionine sulfoxide to methionine (By similarity). Upon oxidative stress, may play a role in the preservation of mitochondrial integrity by decreasing the intracellular reactive oxygen species build-up through its scavenging role, hence contributing to cell survival and protein maintenance.

## Reactions catalysed
L-Methionine + oxidized thioredoxin  => Methionine sulfoxide + reduced thioredoxin